Strategies for the production of linear, primary alcohols
Metabolic Engineering of Microorganisms for the Production of Higher Alcohols. Yong Jun Choi, et al. mBio. 2014 Sep-Oct;5(5):e01524-14. PMC4173780, F1

Strategies for the production of linear, primary alcohols. (A) Production of 1-butanol and 1-hexanol through the native or reconstructed clostridial pathway. The dotted arrow adjacent to Bcd-EtfAB indicates the weak activity of the Bcd enzyme in microbes other than clostridia. (B) Production of long-chain primary alcohols. In contrast to short-chain alcohols, long-chain fatty alcohols can be produced via various routes. The blue box in the reverse β-oxidation indicates the essential genetic manipulation to activate this pathway in the presence of glucose. The crp* gene encodes the mutant catabolite repressor protein for catabolite derepression. Points to be considered for further engineering in enzymatic and cellular levels are indicated in cyan and green boxes, respectively. For each reaction, the names of the corresponding enzymes used in the metabolic engineering studies are shown. The source of the enzyme was noted together with the enzyme, except for E. coli. The abbreviations of the species are as follows: Ac, Acinetobacter calcoaceticus; Aca, Aeromonas caviae; Ca, Clostridium acetobutylicum; Ch, Cuphea hookeriana; Ma, Marinobacter aqualeolei; Mm, Mus musculus; Mma, Mycobacterium marinum; Re, Ralstonia eutropha; Se, S. elongatus; Sp, Synechocystis sp. PCC 6803; Td, Treponema denticola; Uc, Umbellularia californica. See the main text for the abbreviations of the enzymes.

Candidate Homo sapiens genes, from OCR of the figure and alias matching: HBD, CRP, FADD, AHR, AN
Candidate Mus musculus genes, from OCR of the figure and alias matching: Ie, fd, Crp, Fadd, ac, Ahr
